# epsilon-(gamma-L-glutamyl)-L-lysine gamma-glutamyl cyclotransferase (5-oxoproline-forming)
KEGG reaction R11862

[Equation]
epsilon-(gamma-L-Glutamyl)-L-lysine <=> L-Lysine + 5-Oxoproline

[Compounds]
* L-Lysine (C00047, C6H14N2O2)
* 5-Oxoproline (C01879, C5H7NO3)
* epsilon-(gamma-L-Glutamyl)-L-lysine (C21730, C11H21N3O5)

[Substrate-product pairs]
* L-Lysine / epsilon-(gamma-L-Glutamyl)-L-lysine (RC00096)
* 5-Oxoproline / epsilon-(gamma-L-Glutamyl)-L-lysine (RC00777)

[Enzymes]
* gamma-glutamylamine cyclotransferase (EC 4.3.2.8)

[Cross-references]
* RHEA: 16964
